Organism: Rattus norvegicus
Source: CORUM
Cell line: rat brain
Purification: mass spectrometry studies of complexes
Reference: PMID 16504945

Subunits (2):
- Kcna1 (potassium voltage-gated channel subfamily A member 1): Potassium voltage-gated channel subfamily A member 1
- Kcnab3 (potassium voltage-gated channel subfamily A regulatory beta subunit 3): Voltage-gated potassium channel subunit beta-3

Complex: Kcna1-Kcnab3 complex
Proteomic analysis of rat brain Kv1.1 channels by affinity purification and nano-LC mass spectrometry showed that the Kv1.1 protein is assembled into complexes with a variety of molecules. Kvb3, one of these proteins, was purified with Kv1.1 from CNS plasma membranes and identified by nano-LC mass spectrometry.
Synonyms: Kv1.1-Kvb3 complex
Functions: plasma membrane; potassium channel complex
